Ligand: CNGA2
Organism: Homo sapiens
Protein name: Cyclic nucleotide-gated channel alpha-2

Receptors in cell-cell communication lists:
- CNGA2+CNGB1: listed by Cellinker (via LIANA)